Ortholog: COP9 signalosome-interactor 1
KEGG ortholog K24368
Symbol: CSI1

Functional classification:
  KEGG Orthology (KO) > Brite Hierarchies > Protein families: genetic information processing > Ubiquitin system
  Ubiquitin system > Deubiquitinating enzyme (DUB) > UBL-specific proteases (ULPs) > COP9 signalosome (CSN) complex

Genes in model organisms:
  Saccharomyces cerevisiae (budding yeast): CSI1

References:
  Wee S et al. Conservation of the COP9/signalosome in budding yeast. BMC Genet 3:15 (2002) doi:10.1186/1471-2156-3-15
